Data on one enzyme class from the literature (BRENDA)
Reaction: (R)-acetoin + NAD+ = diacetyl + NADH + H+

Heidlas, J.; Tressl, R. Purification and characterization of a (R)-2,3-butanediol dehydrogenase from Saccharomyces cerevisiae (1990), Arch. Microbiol., 154, 267-273.
Organisms: Saccharomyces cerevisiae
Substrates and products: 1,2-cyclohexanedione + NADH + H+ => (R)-2-hydroxy-1-cyclohexanone + NAD+ (5% of the (R)-2,3-butanediol dehydrogenase activity with substrate acetoin); 2,3-pentanedione + NADH + H+ => (3R)-3-hydroxy-2-pentanone + NAD+ (7% of the (R)-2,3-butanediol dehydrogenase activity with substrate acetoin); diacetyl + NADH + H+ => (R)-acetoin + NAD+ (21% of the (R)-2,3-butanediol dehydrogenase activity with substrate acetoin); enzyme is specific for NADH
Cofactors: NADH (enzyme is specific for NADH)
Activators (+): Mg2+ (activation, (R)-2,3-butanediol dehydrogenase activity); Mn2+ (activation, (R)-2,3-butanediol dehydrogenase activity)
Inhibitors (-): dipicolinate (inhibition, (R)-2,3-butanediol dehydrogenase activity); EDTA (inhibition, (R)-2,3-butanediol dehydrogenase activity); o-phenanthroline (inhibition, (R)-2,3-butanediol dehydrogenase activity)
Subunits: tetramer (4 * 35000, SDS-PAGE)
Molecular weight: 35000 Da (4 * 35000, SDS-PAGE); 140000 Da (gel filtration)

Gonzalez, E.; Fernandez, M.R.; Larroy, C.; Sola, L.; Pericas, M.A.; Pares, X.; Biosca, J.A. Characterization of a (2R,3R)-2,3-butaendiol dehydrogenase as the Saccharomyces cerevisiae YAL060W gene product (2000), J. Biol. Chem., 275, 35876-35885.
Organisms: Saccharomyces cerevisiae
Substrates and products: diacetyl + NADH + H+ => (R)-acetoin + NAD+ (51.4% of the (R)-2,3-butanediol dehydrogenase activity with substrate acetoin)
Cofactors: NADH
Function: physiological function (gene disruption is not lethal. Disrupted strains can grow on 2,3-butanediol, but to a lesser cell density than wild-type)

Zhang, L.; Cao, C.; Jiang, R.; Xu, H.; Xue, F.; Huang, W.; Ni, H.; Gao, J. Production of R,R-2,3-butanediol of ultra-high optical purity from Paenibacillus polymyxa ZJ-9 using homologous recombination (2018), Biores. Technol., 261, 272-278 .
Organisms: Paenibacillus polymyxa, Paenibacillus polymyxa ZJ-9
Function: physiological function (dudA, the gene encoding DAR, is the key factor responsible for the formation of meso-2,3-butanediol) [Paenibacillus polymyxa]
Variants: knockout of diacetyl reductase (DAR) gene dudA in Paenibacillus polymyxa strain ZJ-9 via homologous recombination between the genome and the previously constructed targeting vector pRN5101-L'C in a process based on homologous single-crossover. Disruption mutant Paenibacillus polymyxa ZJ-9-DELTAdudA is used for production of (R,R)-2,3-butanediol of ultra-high optical purity, and without parts of meso-2,3-butanediol, through (R,R)-butanediol dehydrogenase (EC 1.1.1.4). Paenibacillus polymyxa is a microorganism with a reported potential for the industrial production of (R,R)-2,3-butanediol. Gene dudA, the gene encoding DAR, is the key factor responsible for the formation of meso-2,3-butanediol, thus reducing the purity of (R,R)-2,3-butanediol [Paenibacillus polymyxa]

Muschallik, L.; Molinnus, D.; Bongaerts, J.; Pohl, M.; Wagner, T.; Schoening, M.; Siegert, P.; Selmer, T. (R,R)-Butane-2,3-diol dehydrogenase from Bacillus clausii DSM 8716T cloning and expression of the bdhA-gene, and initial characterization of enzyme (2017), J. Biotechnol., 258, 41-50 .
Organisms: Alkalihalobacillus clausii, Alkalihalobacillus clausii DSM 8716
Natural substrates and products: diacetyl + NADH + H+ => (R)-acetoin + NAD+ [Alkalihalobacillus clausii, Alkalihalobacillus clausii DSM 8716]
Substrates and products: diacetyl + NADH + H+ => (R)-acetoin + NAD+ (stereoselective reduction) [Alkalihalobacillus clausii, Alkalihalobacillus clausii DSM 8716]; the two step reduction of diacetyl (butane-2,3-dione) with (R,R)-BDH solely yields (R,R)-butane-2,3-diol via (R)-acetoin, cf. EC 1.1.1.4. The enzyme catalyzes the (R)-specific oxidation of (R,R)- and meso-butane-2,3-diol to (R)- and (S)-acetoin with specific activities of 12 U/mg and 23 U/mg, respectively. Starting with diacetyl as a substrate, exclusively (R,R)-butane-2,3-diol is formed. Bacillus clausii BDH catalyzes a highly selective oxidation of secondary alcohol groups in (R)-configuration of butane-2,3-diols and also reduces the carbonyl function in acetoin and diacetyl in a stereoselective manner to yield the (R)-configuration of the resulting chiral center, it selectively acts on vicinal diketones, alpha-hydroxy ketones and vicinal diols [Alkalihalobacillus clausii, Alkalihalobacillus clausii DSM 8716]
Cofactors: NADH [Alkalihalobacillus clausii]
Metals and ions: Zn2+ (required) [Alkalihalobacillus clausii]
Inhibitors (-): diacetyl (slight substrate inhibition, physiologically irrelevant) [Alkalihalobacillus clausii]
Ki: 330 mM for diacetyl (pH 6.0, 50°C) [Alkalihalobacillus clausii]
KM: Michaelis-Menten kinetics, Arrhenius plots permit the calculation of activation energies of 27 kJ/mol, 41 kJ/mol and 60 kJ/mol for the BDH catalyzed acetoin reductase, diacetyl reductase and butane-2,3-diol dehydrogenase activities, respectively [Alkalihalobacillus clausii]
pH optimum: the pH-dependence of diacetyl reduction behaves quite differently from the acetoin reductase activity (optimum pH 7.0). The pH optimum is shifted down to pH 6.0, and the pH-dependence of activity is narrower as compared to the acetoin reductase activity [Alkalihalobacillus clausii]; 6 (diacetyl reductase activity optimum) [Alkalihalobacillus clausii]
Temperature optimum: acetoin reductase, diacetyl reductase and butane-2,3-diol dehydrogenase activities show temperature optima at 50°C [Alkalihalobacillus clausii]; 50 °C (diacetyl reductase activity optimum) [Alkalihalobacillus clausii]

Tang, W.; Lian, C.; Si, Y.; Chang, J. Purification and characterization of (2R,3R)-2,3-butanediol dehydrogenase of the human pathogen Neisseria gonorrhoeae FA1090 produced in Escherichia coli (2021), Mol. Biotechnol., 63, 491-501 .
Organisms: Neisseria gonorrhoeae, Neisseria gonorrhoeae FA1090
Natural substrates and products: diacetyl + NADH + H+ => (R)-acetoin + NAD+ [Neisseria gonorrhoeae, Neisseria gonorrhoeae FA1090]
Substrates and products: diacetyl + NADH + H+ => (R)-acetoin + NAD+ (60% activity compared to main activity of 2,3-butanediol dehydrogenase, i.e. oxidation of (2R,3R)-2,3-butanediol and reduction of (R)-acetoin, EC 1.1.1.4) [Neisseria gonorrhoeae, Neisseria gonorrhoeae FA1090]
Cofactors: NADH [Neisseria gonorrhoeae]
Function: physiological function (the enzyme is a 2,3-butanediol dehydrogenase (BDH, EC 1.1.1.4) and also a acetoin/diacetyl reductase, that catalyzes the stereospecific oxidation of (2R,3R)-2,3-butanediol and the reverse reduction of (R)-acetoin to (2R,3R)-2,3-butanediol, as well as the reduction of diacetyl to (R)-acetoin. It is a pivotal enzyme for the formation of 2,3-butanediol (2,3-BD), a chiral compound with potential roles in the virulence of certain pathogens) [Neisseria gonorrhoeae]
Subunits: x * 45000, SDS-PAGE [Neisseria gonorrhoeae]
pH optimum: 6.5 (assay at) [Neisseria gonorrhoeae]
Temperature optimum: 25 °C (assay at) [Neisseria gonorrhoeae]
Cloning: recombinant enzyme expression in Escherichia coli [Neisseria gonorrhoeae]

Enzyme: EC 1.1.1.303: diacetyl reductase [(R)-acetoin forming].
Class: Oxidoreductases > Acting on the CH-OH group of donors > With NAD+ or NADP+ as acceptor
Synonyms: (R,R)-BDH, (R,R)-butane-2,3-diol dehydrogenase, (R,R)-butanediol dehydrogenase/diacetyl reductase, acetoin/diacetyl reductase, BdhA, DAR, dudA, EC 1.1.1.5, gutB, More
BRENDA pathways: acetoin degradation
KEGG pathways: Butanoate metabolism
MetaCyc pathways: pyruvate fermentation to (R)-acetoin I
Heidlas 1990, Protein: bifunctional diacetyl reductase and (R)-2,3-butanediol dehydrogenase
Gonzalez 2000, Protein: BDH1 (P39714) (bifunctional diacetyl reductase and (R)-2,3-butanediol dehydrogenase)
Zhang 2018, Protein: dudA (V9NF79) [Paenibacillus polymyxa, Paenibacillus polymyxa ZJ-9]
Zhang 2018, Names used: DAR [Paenibacillus polymyxa]; dudA [Paenibacillus polymyxa]
Muschallik 2017, Protein: bdhA (A0A223LRZ7) (Bacillus clausii) [Alkalihalobacillus clausii, Alkalihalobacillus clausii DSM 8716]
Muschallik 2017, Names used: (R,R)-BDH [Alkalihalobacillus clausii]; (R,R)-butane-2,3-diol dehydrogenase [Alkalihalobacillus clausii]; (R,R)-butanediol dehydrogenase/diacetyl reductase [Alkalihalobacillus clausii]; BdhA [Alkalihalobacillus clausii]; see also EC 1.1.1.4 [Alkalihalobacillus clausii]
Tang 2021, Names used: acetoin/diacetyl reductase [Neisseria gonorrhoeae]; gutB [Neisseria gonorrhoeae]